ModelSEED biochemistry: compounds

(5Z,13E)-9alpha-Hydroxy-11,15-dioxoprosta-5,13-dienoate (cpd02897): formula C20H29O5, charge -1, mass 349.0; SMILES CCCCCC(=O)/C=C/[C@H]1C(=O)C[C@H](O)[C@@H]1C/C=C\CCCC(=O)[O-]; InChIKey XEQAHADLFLAPQL-RBIQQSKKSA-M; synonyms (5Z,13E)-9-alpha-hydroxy-11,15-dioxoprosta-5,13-dienoate; 15-Dehydro-prostaglandin D2; 15-dehydro-prostaglandin D2; 15-oxoprostaglandin D2; KEGG C04758; MetaCyc 5Z13E-9-ALPHA-HYDROXY-1115-DIOXOPROS; ChEBI 57408; reaction: NADP + Prostaglandin D2 <=> NADPH + H+ + (5Z,13E)-9alpha-Hydroxy-11,15-dioxoprosta-5,13-dienoate (rxn02018)
Cyanidin 3-rutinoside-5-glucoside (cpd02908): formula C33H40ClO20, charge -1, mass 35.0; SMILES C[C@@H]1O[C@@H](OC[C@H]2O[C@@H](Oc3cc4c(O[C@@H]5O[C@H](CO)[C@@H](O)[C@H](O)[C@H]5O)cc([O-])cc4[o+]c3-c3ccc(O)c(O)c3)[C@H](O)[C@@H](O)[C@@H]2O)[C@H](O)[C@H](O)[C@H]1O.[Cl-]; InChIKey YBNGEAZRGBGUSJ-MWHWZGIKSA-M; synonyms Cyanidin 3-rutinoside 5-glucoside chloride; KEGG C04787
Lysosomal-enzyme N-acetyl-D-glucosaminyl-phospho-D-mannose (cpd02909): formula C14H24NO14PR, charge -1, mass 462.0; SMILES *O[C@H]1O[C@H](COP(=O)([O-])O[C@H]2O[C@H](CO)[C@@H](O)[C@H](O)[C@H]2NC(C)=O)[C@@H](O)[C@H](O)[C@@H]1O; KEGG C04789; reaction: UDP-N-acetylglucosamine + Lysosomal-enzyme D-mannose <=> H+ + UMP + Lysosomal-enzyme N-acetyl-D-glucosaminyl-phospho-D-mannose (rxn06640)
1-Acyl-2-[(S)-12-hydroxyoleoyl]-sn-glycero-3-phosphocholine (cpd02911): formula C27H51NO9PR, charge 0, mass 565.0; SMILES *C(=O)OC[C@H](COP(=O)([O-])OCC[N+](C)(C)C)OC(=O)CCCCCCC/C=C\C[C@@H](O)CCCCCC; KEGG C04792; reaction: NADH + O2 + H+ + 1-Acyl-2-oleoyl-sn-glycero-3-phosphocholine <=> H2O + NAD + 1-Acyl-2-[(S)-12-hydroxyoleoyl]-sn-glycero-3-phosphocholine (rxn02487)
5-Amino-4-chloro-2-(2,3-dihydroxyphenyl)-3(2H)-pyridazinone (cpd02916): formula C10H8ClN3O3, charge 0, mass 253.0; SMILES Nc1cnn(-c2cccc(O)c2O)c(=O)c1Cl; InChIKey NGWWIKMKDDRAOU-UHFFFAOYSA-N; synonyms 5-Amino-4-chloro-2-(2',3'-dihydroxyphenyl)-3(2H)-pyridazinone; 5-amino-4-chloro-2-(2,3-dihydroxyphenyl)pyridazin-3(2H)-one; Chloridazon catechol; KEGG C04798; MetaCyc 5-AMINO-4-CHLORO-2-23-DIHYDROXYPHENYL; ChEBI 17147; reaction: O2 + 5-Amino-4-chloro-2-(2,3-dihydroxyphenyl)-3(2H)-pyridazinone => 2 H+ + 5-Amino-4-chloro-2-(2-hydroxymuconoyl)-3(2H)-pyridazinone (rxn03157)
17alpha-(N-Acetyl-D-glucosaminyl)-estradiol 3-D-glucuronoside (cpd02919): formula C32H44NO13, charge -1, mass 650.0; SMILES CC(=O)N[C@H]1[C@@H](O[C@@H]2CC[C@H]3[C@@H]4CCc5cc(O[C@H]6O[C@H](C(=O)[O-])[C@@H](O)[C@H](O)[C@H]6O)ccc5[C@H]4CC[C@]23C)O[C@H](CO)[C@@H](O)[C@@H]1O; InChIKey BHYDXVJSMVVTCR-AONGSCPPSA-M; synonyms 17-alpha-(N-acetyl-D-glucosaminyl)estradiol 3-D-glucuronoside; 17-alpha-(N-acetyl-alpha-D-glucosaminyl)estradiol 3-D-glucuronoside; KEGG C04806; MetaCyc ALPHA-N-ACETYL-ETCETERA-ESTRADIOL-GLUCUR; reaction: UDP-N-acetylglucosamine + Estradiol-17alpha 3-D-glucuronoside <=> UDP + H+ + 17alpha-(N-Acetyl-D-glucosaminyl)-estradiol 3-D-glucuronoside (rxn03076)
1D-1-Guanidino-3-amino-1,3-dideoxy-scyllo-inositol 4-phosphate (cpd02922): formula C7H17N4O7P, charge 0, mass 301.0; SMILES NC(=[NH2+])N[C@H]1[C@H](O)[C@@H](O)[C@H](OP(=O)([O-])[O-])[C@@H]([NH3+])[C@@H]1O; InChIKey RCHWKUFHKPKXKQ-UZAAGFTCSA-N; KEGG C04812
5D-(5/6)-5-C-(Hydroxymethyl)-2,6-dihydroxy-2-cyclohexen-1-one (cpd02925): formula C7H10O4, charge 0, mass 157.0; SMILES O=C1C(O)=CC[C@@H](CO)[C@@H]1O; InChIKey JJEJEUFVVGEVHG-NJGYIYPDSA-N; synonyms (5S,6S)-2,6-dihydroxy-5-(hydroxymethyl)cyclohex-2-en-1-one; 5-D-(5/6)-5-C-(hydroxymethyl)-2,6-dihydroxycyclohex-2-en-1-one; 5-D-(5/6)-5-C-(Hydroxymethyl)-2,6-dihydroxycyclohex-2-en-1-one; 5D-(5/6)-2,6-dihydroxy-5-(hydroxymethyl)cyclohex-2-en-1-one; 5D-(5/6)-5-C-(hydroxymethyl)-2,6-dihydroxycyclohex-2-en-1-one; KEGG C04815; MetaCyc HYDROXYMETHYL-ETCETERA-DIHYDROXYCYCLOHEX; ChEBI 16694; reaction: p-Nitrophenyl-3-ketovalidamine => p-Nitroaniline + 5D-(5/6)-5-C-(Hydroxymethyl)-2,6-dihydroxy-2-cyclohexen-1-one (rxn03032)
beta-D-Galactosyl-1,4-N-acetyl-beta-D-glucosaminylglycopeptide (cpd02926): formula C14H24NO11R, charge 0, mass 383.0; SMILES *O[C@@H]1O[C@H](CO)[C@@H](O[C@@H]2O[C@H](CO)[C@H](O)[C@H](O)[C@H]2O)[C@H](O)[C@H]1NC(C)=O; KEGG C04818; reaction: UDP-galactose + N-Acetyl-beta-D-glucosaminyl-glycopeptide <=> UDP + H+ + beta-D-Galactosyl-1,4-N-acetyl-beta-D-glucosaminylglycopeptide (rxn03100)
beta-D-Galactosyl-beta-1,4-N-acetyl-D-glucosaminylglycopeptide (cpd02927): formula C42H75N8O22, charge 1, mass 1043.0; SMILES CC[NH2+][C@H]1C(O)O[C@H](CO)[C@@H](O[C@@H]2O[C@H](CO)[C@@H](O[C@@H]3O[C@H](CO)[C@H](O)[C@H](O)[C@H]3O)[C@H](O)[C@H]2NC(C)=O)[C@@H]1OC(C)C(=O)N[C@@H](C)C(=O)N[C@H](CCC(=O)N[C@@H](CCCC[NH3+])C(=O)N[C@H](C)C(=O)[O-])C(N)=O; InChIKey UVSCRUWDVRYDQM-JZRPQBGFSA-O; KEGG C04819; reaction: UDP-galactose + beta-D-Galactosyl-beta-1,4-N-acetyl-D-glucosaminylglycopeptide <=> UDP + H+ + alpha-D-Galactosyl-1,3-D-galactosylbeta-1,4-N-acetyglucosaminyl- glycopeptide (rxn03158)
(2E,6E)-10,11-Epoxy-3,7,11-trimethyltridecadienoic acid (cpd02936): formula C16H25O3, charge -1, mass 265.0; SMILES CC[C@]1(C)O[C@@H]1CC/C(C)=C/CC/C(C)=C/C(=O)[O-]; InChIKey CZRJNVJQSPMQTQ-XKLQKUTNSA-M; synonyms (2E,6E)-(10R,11S)-10,11-Epoxy-3,7,11-trimethyltrideca-2,6-dienoate; (2E,6E)-(10R,11S)-10,11-Epoxy-3,7,11-trimethyltrideca-2,6-dienoic acid; (2E,6E)-(10R,11S)-10,11-epoxy-3,7,11-trimethyltrideca-2,6-dienoate; (2E,6E)-9-[(2R,3S)-3-ethyl-3-methyloxiran-2-yl]-3,7-dimethylnona-2,6-dienoate; (2E,6E,10R)-10,11-epoxy-3,7,11-trimethyltrideca-2,6-dienoate; Juvenile hormone II acid; juvenile hormone II acid; juvenile hormone II carboxylate; KEGG C04834; MetaCyc CPD-2021; ChEBI 57421; reaction: H2O + Methyl (2E,6E)-(10R,11S)-10,11-epoxy-3,7,11-trimethyltrideca-2,6-dienoate <=> H+ + Methanol + (2E,6E)-10,11-Epoxy-3,7,11-trimethyltridecadienoic acid (rxn03160)
(5Z,13E)-6,9alpha-Epoxy-11alpha-hydroxy-15-oxoprosta-5,13-dienoate (cpd02937): formula C20H29O5, charge -1, mass 349.0; SMILES CCCCCC(=O)/C=C/[C@@H]1[C@H]2C/C(=C/CCCC(=O)[O-])O[C@H]2C[C@H]1O; InChIKey YCLHGWBUIYKBPM-ABXKVQRYSA-M; synonyms (5Z,13E)-6,9-alpha-epoxy-11-alpha-hydroxy-15-oxoprosta-5,13-dienoate; 15-dehydro-prostaglandin I2; KEGG C04835; MetaCyc 5Z13E-69-ALPHA-EPOXY-11-ALPHA-HYDROXPROS; ChEBI 57407; reaction: NADP + PGI2 <=> NADPH + H+ + (5Z,13E)-6,9alpha-Epoxy-11alpha-hydroxy-15-oxoprosta-5,13-dienoate (rxn02513)
3-O-(3,6-Anhydro-alpha-D-galactopyranosyl)-D-galactose 4-O-sulfate (cpd02938): formula C12H19O13S, charge -1, mass 403.0; SMILES O=S(=O)([O-])O[C@@H]1[C@H](O[C@H]2O[C@@H]3CO[C@@H]([C@H]3O)[C@H]2O)[C@@H](O)[C@@H](O)O[C@@H]1CO; InChIKey OGFGYTRGDDWUKC-VFAVGCSDSA-M; KEGG C04839
Trioxilin A3 (cpd02940): formula C20H33O5, charge -1, mass 353.0; SMILES CCCCC/C=C\CC(O)C(O)/C=C/C(O)C/C=C\CCCC(=O)[O-]; InChIKey WPLPEZUSILBTGP-ADMPAMIKSA-M; synonyms (5Z,9E,14Z)-(8xi,11xi,12S)-8,11,12-Trihydroxyicosa-5,9,14-trienoate; (5Z,9E,14Z)-(8xi,11xi,12S)-8,11,12-Trihydroxyicosa-5,9,14-trienoic acid; (5Z,9E,14Z)-(8xi,11xi,12S)-8,11,12-trihydroxyicosa-5,9,14-trienoate; KEGG C04843; MetaCyc CPD-2046; reaction: H2O + Hepoxilin A3 <=> Trioxilin A3 (rxn03161)
1,2-Didecanoyl-sn-phosphatidylinositol (cpd02945): formula C29H54O13P, charge -1, mass 641.0; synonyms 1,2-Didecanoyl-sn-glycero-3-phosphoinositol; Variant-surface-glycoprotein 1,2-didecanoyl-sn-phosphatidylinositol; reaction: H2O + 1,2-Didecanoyl-sn-phosphatidylinositol <=> 1,2-Didecanoylglycerol + Soluble variant-surface-glycoprotein (rxn06697)
1-Hexadecylthio-1-deoxy-2-hexadecylphosphono-sn-glycero-3- phosphocholine (cpd02955): formula C40H84NO7P2S, charge -1, mass 784.0; SMILES CCCCCCCCCCCCCCCCSC[C@H](COP(=O)([O-])OCC[N+](C)(C)C)OP(=O)([O-])CCCCCCCCCCCCCCCC; InChIKey QPCQVOLQSLKQHW-FAIXQHPJSA-M; synonyms 1-Hexadecylthio-1-deoxy-2-hexadecylphosphono-sn-glycero-3-phosphocholine; KEGG C04862
Methyl (2E,6E)-(10R,11S)-10,11-epoxy-3,7,11-trimethyltrideca-2,6-dienoate (cpd02958): formula C17H28O3, charge 0, mass 280.0; SMILES CC[C@]1(C)O[C@@H]1CC/C(C)=C/CC/C(C)=C/C(=O)OC; InChIKey CPVQJXZBSGXTGJ-TZDLBHCHSA-N; synonyms (10R,11S)-(+)-Juvenile hormone II; (10R,11S)-Juvenile hormone II; 12-Homojuvenate; Cecropia juvenile hormone II; JH II; Juvenile hormone 2; Juvenile hormone II; Methyl (2E,6E)-cis-10,11-epoxy-3,7,11-trimethyl-2,6-tridecadienoate; KEGG C04867; MetaCyc METHYL-EPOXYTRIDECADIENOATE; ChEBI 15581; reaction: H2O + Methyl (2E,6E)-(10R,11S)-10,11-epoxy-3,7,11-trimethyltrideca-2,6-dienoate <=> H+ + Methanol + (2E,6E)-10,11-Epoxy-3,7,11-trimethyltridecadienoic acid (rxn03160)
(RS)-2-[4-(3-Chloro-5-(trifluoromethyl-2-pyridyloxy)phenoxy]- propionic acid (cpd02959): formula C15H10ClF3NO4, charge -1, mass 360.0; SMILES CC(Oc1ccc(Oc2ncc(C(F)(F)F)cc2Cl)cc1)C(=O)[O-]; InChIKey GOCUAJYOYBLQRH-UHFFFAOYSA-M; synonyms (RS)-2-[4-(3-Chloro-5-trifluoromethyl-2-pyridyloxy)phenoxy]propionic acid; Haloxyfop; KEGG C04871
1-Hexadecylthio-2-hexadecanoylamino-1,2-dideoxy-sn-glycero-3- phosphocholine (cpd02960): formula C40H83N2O5PS, charge 0, mass 734.0; SMILES CCCCCCCCCCCCCCCCSC[C@H](COP(=O)([O-])OCC[N+](C)(C)C)NC(=O)CCCCCCCCCCCCCCC; InChIKey WLWWVTPUDQTUJU-KDXMTYKHSA-N; synonyms 1-Hexadecylthio-2-hexadecanoylamino-1,2-dideoxy-sn-glycero-3-phosphocholine; KEGG C04873
(+/-)-Bunolol (cpd02969): formula C17H26NO3, charge 1, mass 292.0; SMILES CC(C)(C)[NH2+]CC(O)COc1cccc2c1CCCC2=O; InChIKey IXHBTMCLRNMKHZ-UHFFFAOYSA-O; synonyms (+/-)-5-[(tert-Butylamino)-2'-hydroxypropoxy]-3,4-dihydro-1(2H)- naphthalenone; (+/-)-5-[(tert-Butylamino)-2'-hydroxypropoxy]-3,4-dihydro-1(2H)-naphthalenone; N-tert-butyl-2-hydroxy-3-[(5-oxo-5,6,7,8-tetrahydronaphthalen-1-yl)oxy]propan-1-aminium; bunolol; KEGG C04883; ChEBI 58612; reaction: NADP + (+/-)-Dihydrobunolol <=> NADPH + H+ + (+/-)-Bunolol (rxn03169)
alpha-N-Acetylneuraminyl-2,8-alpha-N-acetylneuraminyl-2,3-beta-D- galactosyl-R (cpd02972): formula C28H43N2O22R, charge -2, mass 760.0; SMILES *O[C@@H]1O[C@H](CO)[C@H](O)[C@H](O[C@]2(C(=O)[O-])C[C@H](O)[C@@H](NC(C)=O)[C@H]([C@H](O)[C@@H](CO)O[C@]3(C(=O)[O-])C[C@H](O)[C@@H](NC(C)=O)[C@H]([C@H](O)[C@H](O)CO)O3)O2)[C@H]1O; synonyms alpha-N-Acetylneuraminyl-2,8-alpha-N-acetylneuraminyl-2,3-beta-D-galactosyl-R; alpha-N-acetylneuraminyl-2,8-alpha-N-acetylneuraminyl-2,3-beta-D-galactosyl-R; alpha-Neu5Ac-(2->8)-alpha-Neu5Ac-(2->3)-beta-D-Gal-OR(2-); an N-acetyl-alpha-neuraminyl-(2->8)-N-acetyl-alpha-neuraminyl-(2->3)-beta-D-galactosyl derivative; an N-acetyl-alpha-neuraminyl-(2->8)-N-acetyl-alpha-neuraminyl-(2->3)-beta-D-galactosyl-R; an N-acetyl-alpha-neuraminyl-2,8-N-acetyl-alpha-neuraminyl-2,3-beta-D-galactosyl-R; KEGG C04887; MetaCyc ALPHA-N-ACETYLNEURAMINYL-28-ETCETERA; ChEBI 140309; reaction: CMP-N-acetylneuraminate + alpha-N-Acetylneuraminyl-2,3-beta-D-galactosyl-R <=> CMP + H+ + alpha-N-Acetylneuraminyl-2,8-alpha-N-acetylneuraminyl-2,3-beta-D- galactosyl-R (rxn06728)
[1,2a]pyrazin-3(7H)-one (cpd02973): formula C25H22N4O3, charge 0, mass 426.0; synonyms 8-Benzyl-2-(4-hydroxybenzyl)-6-(4-hydroxyphenyl)imidazo-
beta-D-Galactosyl-1,3-(N-acetyl-D-glucosaminyl-1,6)-N-acetyl-D- galactosaminyl-R (cpd02974): formula C22H37N2O16R, charge 0, mass 586.0; reaction: UDP-N-acetylglucosamine + beta-D-Galactosyl-1,3-(N-acetyl-D-glucosaminyl-1,6)-N-acetyl-D- galactosaminyl-R <=> UDP + H+ + N-Acetyl-beta-D-glucosaminyl-1,3-beta-D-galactosyl-1,3-(N-acetyl- beta-D-glucosaminyl-1,6)-N-acetyl-D-galactosaminyl-R (rxn03171)
1-(4-Amino-2-methylpyrimid-5-ylmethyl)-3-(beta-hydroxyethyl)-2- methylpyridinium bromide (cpd02985): formula C14H19BrN4O, charge 0, mass 80.0; SMILES Cc1ncc(C[n+]2cccc(CCO)c2C)c(N)n1.[Br-]; InChIKey GUWSQVZFXHIGLN-UHFFFAOYSA-M; synonyms 1-(4-Amino-2-methylpyrimid-5-ylmethyl)-3-(beta-hydroxyethyl)-2-methylpyridinium bromide; 1-(4-amino-2-methylpyrimid-5-ylmethyl)-3-(beta-hydroxyethyl)-2-methylpyridinium bromide; Pyrithiamine; KEGG C04905; MetaCyc AMINO-ETC-METHYLPYRIMIDINIUM; reaction: H2O + H+ + 1-(4-Amino-2-methylpyrimid-5-ylmethyl)-3-(beta-hydroxyethyl)-2- methylpyridinium bromide => NH3 + 1-(4-Hydroxy-2-methylpyrimid-5-ylmethyl)-3-(beta-hydroxyethyl)-2- methylpyridinium bromide (rxn03176)